(1R,2R,4S)-Iso-dihydrocarveol (cpd08265) in ModelSEED biochemistry

formula C10H18O, charge 0, mass 154.0; SMILES C=C(C)[C@H]1CC[C@@H](C)[C@H](O)C1; InChIKey KRCZYMFUWVJCLI-KXUCPTDWSA-N

Synonyms: (-)-isodihydrocarveol; (1R,2R,4S)-isodihydrocarveol; (1R,2R,4S)-p-menth-8-en-2-ol; (1R,2R,5S)-2-methyl-5-(prop-1-en-2-yl)cyclohexanol; (1R,2R,5S)-5-isopropenyl-2-methylcyclohexanol

KEGG C11411; MetaCyc CPD-10032; ChEBI 150

Formed in:
- NADPH + (R)-(+)-Citronellal => NADP + H+ + (1R,2R,4S)-Iso-dihydrocarveol (rxn35804, EC 1.1.1.71)
- NADH + (R)-(+)-Citronellal => NAD + H+ + (1R,2R,4S)-Iso-dihydrocarveol (rxn35805, EC 1.1.1.71)
- NADPH + (S)-(-)-Citronellal => NADP + H+ + (1R,2R,4S)-Iso-dihydrocarveol (rxn35806, EC 1.1.1.71)
- NADH + (S)-(-)-Citronellal => NAD + H+ + (1R,2R,4S)-Iso-dihydrocarveol (rxn35807, EC 1.1.1.71)
- NADPH + Decanal => NADP + 3 H+ + (1R,2R,4S)-Iso-dihydrocarveol (rxn35808, EC 1.1.1.71)
- NADH + Decanal => NAD + 3 H+ + (1R,2R,4S)-Iso-dihydrocarveol (rxn35809, EC 1.1.1.71)
- NADPH + H+ + Geranial => NADP + (1R,2R,4S)-Iso-dihydrocarveol (rxn35810, EC 1.1.1.71)
- NADH + H+ + Geranial => NAD + (1R,2R,4S)-Iso-dihydrocarveol (rxn35811, EC 1.1.1.71)
Consumed in:
- (1R,2R,4S)-Iso-dihydrocarveol => 2 H+ + (1R,4S)-Iso-dihydrocarvone (rxn04243, EC 1.1.1.296)
- NADP + (1R,2R,4S)-Iso-dihydrocarveol => NADPH + H+ + 4-isopropylcyclohexenecarbaldehyde (rxn35802, EC 1.1.1.71)
- NAD + (1R,2R,4S)-Iso-dihydrocarveol => NADH + H+ + 4-isopropylcyclohexenecarbaldehyde (rxn35803, EC 1.1.1.71)
- NAD + (1R,2R,4S)-Iso-dihydrocarveol <=> NADH + H+ + (1R,4S)-Iso-dihydrocarvone (rxn39695)